# Bacterial invasion of epithelial cells - Homo sapiens (human)
KEGG pathway hsa05100
Organism: Homo sapiens (human) (Eukaryotes > Animals > Mammals > Primates)
Class: Human Diseases > Infectious disease: bacterial

Many pathogenic bacteria can invade phagocytic and non-phagocytic cells and colonize them intracellularly, then become disseminated to other cells. Invasive bacteria induce their own uptake by non-phagocytic host cells (e.g. epithelial cells) using two mechanisms referred to as zipper model and trigger model. Listeria, Staphylococcus, Streptococcus, and Yersinia are examples of bacteria that enter using the zipper model. These bacteria express proteins on their surfaces that interact with cellular receptors, initiating signalling cascades that result in close apposition of the cellular membrane around the entering bacteria. Shigella and Salmonella are the examples of bacteria entering cells using the trigger model. These bacteria use type III secretion systems to inject protein effectors that interact with the actin cytoskeleton.

Interactions and regulation
CDH1 activates CTNNB1.
CTNNB1 is linked to CTNNA1/CTNNA2/CTNNA3 and ARHGAP10 (relation type not given).
ARHGAP10 activates ACTB/ACTG1.
CBL ubiquitinates MET.
MET phosphorylates GAB1.
GAB1 activates PIK3CA group (PIK3CA, PIK3CB, PIK3CD, PIK3R1, PIK3R2, PIK3R3) and CRK/CRKL.
PIK3CA group activates CDC42.
CDC42 activates WASL.
WASL activates ARPC5 group (ARPC5, ARPC4, ARPC3, ARPC1B, ACTR3, ACTR2, ARPC2, ARPC1A, ACTR3B, ACTR3C, ARPC5L).
ARPC5 group activates ACTB/ACTG1.
CRK/CRKL activates DOCK1.
DOCK1 activates RAC1.
RAC1 activates WASF2/WASF1.
WASF2/WASF1 activates ARPC5 group.
SRC activates CTTN/HCLS1 and PTK2.
CTTN/HCLS1 activates DNM1/DNM2/DNM3.
PTK2 activates BCAR1.
BCAR1 phosphorylates PXN.
PXN activates ACTB/ACTG1.
FN1 activates ITGA5/ITGB1.
ITGA5/ITGB1 activates ILK.
ILK phosphorylates PXN.
ARHGEF26 activates RHOG.
RHOG activates ELMO2/ELMO3/ELMO1.
ELMO2/ELMO3/ELMO1 activates DOCK1.
RHOA activates ACTB/ACTG1.
VCL activates ACTB/ACTG1.

Genes
ARPC5 (10092): actin related protein 2/3 complex subunit 5 [K05754]
ARPC4 (10093): actin related protein 2/3 complex subunit 4 [K05755]
ARPC3 (10094): actin related protein 2/3 complex subunit 3 [K05756]
ARPC1B (10095): actin related protein 2/3 complex subunit 1B [K05757]
ACTR3 (10096): actin related protein 3 [K18584]
ACTR2 (10097): actin related protein 2 [K17260]
ARPC2 (10109): actin related protein 2/3 complex subunit 2 [K05758]
WASF2 (10163): WASP family member 2 [K05748]
MAD2L2 (10459): mitotic arrest deficient 2 like 2 [K13728]
ARPC1A (10552): actin related protein 2/3 complex subunit 1A [K05757]
SEPTIN9 (10801): septin 9 [K16938]
P3R3URF-PIK3R3 (110117499): P3R3URF-PIK3R3 readthrough [K02649]
CLTA (1211): clathrin light chain A [K04644]
CLTB (1212): clathrin light chain B [K04645]
CLTC (1213): clathrin heavy chain [K04646]
SEPTIN12 (124404): septin 12 [K16938]
CRK (1398): CRK proto-oncogene, adaptor protein [K04438]
CRKL (1399): CRK like proto-oncogene, adaptor protein [K04438]
CTNNA1 (1495): catenin alpha 1 [K05691]
CTNNA2 (1496): catenin alpha 2 [K05691]
CTNNB1 (1499): catenin beta 1 [K02105]
SEPTIN1 (1731): septin 1 [K13737]
DNM1 (1759): dynamin 1 [K01528; EC 3.6.5.5]
DNM2 (1785): dynamin 2 [K01528, K23484; EC 3.6.5.5, 3.6.5.5]
DOCK1 (1793): dedicator of cytokinesis 1 [K13708]
CTTN (2017): cortactin [K06106]
SEPTIN6 (23157): septin 6 [K16939]
SEPTIN8 (23176): septin 8 [K16939]
FN1 (2335): fibronectin 1 [K05717]
CD2AP (23607): CD2 associated protein [K13738]
GAB1 (2549): GRB2 associated binding protein 1 [K09593]
SHC2 (25759): SHC adaptor protein 2 [K06279, K17447]
DNM3 (26052): dynamin 3 [K01528; EC 3.6.5.5]
ARHGEF26 (26084): Rho guanine nucleotide exchange factor 26 [K13744]
CTNNA3 (29119): catenin alpha 3 [K05691]
HCLS1 (3059): hematopoietic cell-specific Lyn substrate 1 [K06106]
ILK (3611): integrin linked kinase [K06272; EC 2.7.11.1]
ITGA5 (3678): integrin subunit alpha 5 [K06484]
ITGB1 (3688): integrin subunit beta 1 [K05719]
RHOA (387): ras homolog family member A [K04513]
RHOG (391): ras homolog family member G [K07863]
SHC4 (399694): SHC adaptor protein 4 [K06279, K17449]
MET (4233): MET proto-oncogene, receptor tyrosine kinase [K05099; EC 2.7.10.1]
SEPTIN2 (4735): septin 2 [K16942]
PIK3CA (5290): phosphatidylinositol-4,5-bisphosphate 3-kinase catalytic subunit alpha [K00922; EC 2.7.1.153]
PIK3CB (5291): phosphatidylinositol-4,5-bisphosphate 3-kinase catalytic subunit beta [K00922; EC 2.7.1.153]
PIK3CD (5293): phosphatidylinositol-4,5-bisphosphate 3-kinase catalytic subunit delta [K00922; EC 2.7.1.153]
PIK3R1 (5295): phosphoinositide-3-kinase regulatory subunit 1 [K02649]
PIK3R2 (5296): phosphoinositide-3-kinase regulatory subunit 2 [K02649]
SHC3 (53358): SHC adaptor protein 3 [K06279, K17448]
SEPTIN11 (55752): septin 11 [K16939]
SEPTIN3 (55964): septin 3 [K16938]
ACTR3B (57180): actin related protein 3B [K18584]
PTK2 (5747): protein tyrosine kinase 2 [K05725; EC 2.7.10.2]
PXN (5829): paxillin [K05760]
RAC1 (5879): Rac family small GTPase 1 [K04392]
ACTB (60): actin beta [K05692]
ELMO2 (63916): engulfment and cell motility 2 [K18985]
SHC1 (6464): SHC adaptor protein 1 [K06279]
ACTR3C (653857): actin related protein 3C [K18584]
SRC (6714): SRC proto-oncogene, non-receptor tyrosine kinase [K05704; EC 2.7.10.2]
ACTG1 (71): actin gamma 1 [K05692]
VCL (7414): vinculin [K05700]
ARHGAP10 (79658): Rho GTPase activating protein 10 [K13736]
ELMO3 (79767): engulfment and cell motility 3 [K19241]
ARPC5L (81873): actin related protein 2/3 complex subunit 5 like [K05754]
CLTCL1 (8218): clathrin heavy chain like 1 [K04646]
PIK3R3 (8503): phosphoinositide-3-kinase regulatory subunit 3 [K02649]
CAV1 (857): caveolin 1 [K06278]
CAV2 (858): caveolin 2 [K12958]
CAV3 (859): caveolin 3 [K12959]
CBL (867): Cbl proto-oncogene [K04707; EC 2.3.2.27]
WASF1 (8936): WASP family member 1 [K05753]
WASL (8976): WASP like actin nucleation promoting factor [K23612]
BCAR1 (9564): BCAR1 scaffold protein, Cas family member [K05726]
ELMO1 (9844): engulfment and cell motility 1 [K12366]
CDC42 (998): cell division cycle 42 [K04393]
CDH1 (999): cadherin 1 [K05689]

Related pathways
Cell cycle; Endocytosis; Focal adhesion; ECM-receptor interaction; Regulation of actin cytoskeleton

References
Mostowy S and Cossart P. Cytoskeleton rearrangements during Listeria infection: clathrin and septins as new players in the game. Cell Motil Cytoskeleton 66:816-23 (2009) doi:10.1002/cm.20353
Hauck CR and Ohlsen K. Sticky connections: extracellular matrix protein recognition and integrin-mediated cellular invasion by Staphylococcus aureus. Curr Opin Microbiol 9:5-11 (2006) doi:10.1016/j.mib.2005.12.002
Wang B et al. Paxillin phosphorylation: bifurcation point downstream of integrin-linked kinase (ILK) in streptococcal invasion. Cell Microbiol 9:1519-28 (2007) doi:10.1111/j.1462-5822.2007.00889.x
Matsumoto H and Young GM. Translocated effectors of Yersinia. Curr Opin Microbiol 12:94-100 (2009) doi:10.1016/j.mib.2008.12.005
McGhie EJ et al. Salmonella takes control: effector-driven manipulation of the host. Curr Opin Microbiol 12:117-24 (2009) doi:10.1016/j.mib.2008.12.001
Iwai H et al. A bacterial effector targets Mad2L2, an APC inhibitor, to modulate host cell cycling. Cell 130:611-23 (2007) doi:10.1016/j.cell.2007.06.043
